A lipid-related gene of Drosophila melanogaster (LIPID MAPS Proteome Database).

Similarity: Belongs to the FPP/GGPP synthase family.
GO function: dimethylallyltranstransferase activity (IEA); farnesyltranstransferase activity (IEA); geranyltranstransferase activity (IEA)
GO process: embryonic heart tube development (IMP); germ cell migration (IMP); isoprenoid biosynthetic process (IEA); neurogenesis (IMP); oogenesis (IMP)
Domains: Isoprenoid synthase domain; Polyprenyl synthetase; Polyprenyl synthetase-related

This is qm, quemao (Drosophila melanogaster).